EC 1.1.1.213: 3alpha-hydroxysteroid 3-dehydrogenase (Re-specific) (BRENDA) (part 2 of 4)
Reaction: a 3alpha-hydroxysteroid + NAD(P)+ = a 3-oxosteroid + NAD(P)H + H+

Ma, H.; Ratnam, K.; Penning, T.M. Mutation of nicotinamide pocket residues in rat liver 3alpha-hydroxysteroid dehydrogenase reveals different modes of cofactor binding (2000), Biochemistry, 39, 102-109.
Organisms: Rattus norvegicus
Protein: Akr1c9 (P23457)
Reaction and mechanism: a 3alpha-hydroxysteroid + NAD(P)+ = a 3-oxosteroid + NAD(P)H + H+ (aldoketoreductase superfamily); a 3alpha-hydroxysteroid + NAD(P)+ = a 3-oxosteroid + NAD(P)H + H+ (bi bi mechanism, pyridine nucleotide binds first and leaves last); a 3alpha-hydroxysteroid + NAD(P)+ = a 3-oxosteroid + NAD(P)H + H+ (ordered and sequential mechanism, nucleotide binds first and leaves last)
Natural substrates and products: 17beta-hydroxy-5alpha-androstan-3-one + NAD(P)H + H+ -> 3alpha,17beta-dihydroxy-5alpha-androstan + NAD(P)+; biosynthesis and inactivation of steroid hormones, physiological role is to inactivate circulating androgens, progestins and glucocorticoids
Substrates and products: 5alpha-androstan-3,17-dione + NAD(P)H <=> 3alpha-hydroxy-5alpha-androstan-17-one + NAD(P)+
Cofactors: transfer of the 4-pro-R hydrogen from A-face of cofactor to the beta-face of the steroid substrate. Different binding modes for NAD(H) and NADP(H); NAD+; NADH; NADP+; NADPH
KM: 0.0011-0.0039 mM for 5alpha-androstan-3,17-dione (NADPH); 0.0013-0.0441 mM for 3alpha-hydroxy-5alpha-androstan-17-one (NAD+); 0.0022-0.0081 mM for NADPH; 0.0039-0.0304 mM for 5alpha-androstan-3,17-dione (NADH); 0.004-0.821 mM for NAD+; 0.0041-0.024 mM for 3alpha-hydroxy-5alpha-androstan-17-one (NADP+); 0.0052-0.1515 mM for NADP+; 0.0057-0.0312 mM for NADH
Specific activity: 0.08 µmol/min/mg (Q190A mutant, androsterone oxidation with NAD+); 0.1 µmol/min/mg (S166A mutant, androsterone oxidation with NAD+); 0.81 µmol/min/mg (Y216S mutant, androsterone oxidation with NADP+); 1.55 µmol/min/mg (recombinant wild type enzyme, androsterone oxidation with NAD+)
Source tissue: liver
Variants: N167A (site-directed mutagenesis, most impaired enzyme); Q190A (site-directed mutagenesis, decreased binding affinity to NADP(H), only binding of cofactor is affected, residue is located at the catalytic cente); R276M (elimination of salt bridge between Arg276 and the 2'-phosphate of AMP results in 100fold decrease of the affinity to NADP(H)); S166A (site-directed mutagenesis, decreased binding affinity to NADP(H), only binding of cofactor is affected, residue is located at the catalytic center); Y216S (site-directed mutagenesis, decreased binding affinity to NADP(H), only binding of cofactor is affected, residue is located at the catalytic cente)
Subunits: monomer (1 * 37000, SDS-PAGE)
Molecular weight: 37000 Da (1 * 37000, SDS-PAGE)
Temperature optimum: 25 °C (assay at)
Storage: -80°C
Purification: anion exchange and Blue Sepharose column; N167A chromatofocusing and gel filtration introduced between the to others chromatography steps

Heredia, V.V.; Penning, T.M. Dissection of the physiological interconversion of 5alpha-DHT and 3alpha-diol by rat 3alpha-HSD via transient kinetics shows that the chemical step is rate-determining: effect of mutating cofactor and substrate-binding pocket residues on catalysis (2004), Biochemistry, 43, 12028-12037.
Organisms: Rattus norvegicus
Protein: isozyme AKR1C9
Natural substrates and products: 3alpha-androstanediol + NAD+ <=> 5alpha-dihydrotestosterone + NADH + H+ (steroid reduction direction is preferred); 5alpha-dihydrotestosterone + NADPH + H+ <=> 3alpha-androstanediol + NADP+ (steroid reduction direction is preferred)
Substrates and products: (2Z)-2-(5-hydroxy-4,6-dimethyl-2-oxo-1,2-dihydro-3H-indol-3-ylidene)-N,N-di(prop-2-en-1-yl)hydrazinecarbothioamide + NADPH + H+ <=> ?; 5alpha-dihydrotestosterone + NADPH + H+ <=> 3alpha-androstanediol + NADP+ (the chemical oxidation step is rate-limiting, W227 is very important for cataylsis, steroid reduction direction is preferred)
Cofactors: R276 plays an important role in cofactor binding; NAD+ (A-specific); NADH (A-specific); NADP+ (A-specific); NADPH (A-specific)
KM: transient-state and steady-state kinetics
kcat: single turnover, and multiple burst and steady-state in turnover, kinetic isotope effects with 4-pro-R-[2H]-NADPH on recombinant wild-type and mutant enzymes; 0.00063 s-1 for (2Z)-2-(5-hydroxy-4,6-dimethyl-2-oxo-1,2-dihydro-3H-indol-3-ylidene)-N,N-di(prop-2-en-1-yl)hydrazinecarbothioamide (cofactor NADP+, pH 7.0, 25°C, steroid oxidation, recombinant mutant W227A); 0.037 s-1 for 5alpha-dihydroprogesterone (cofactor NADPH, pH 7.0, 25°C, steroid reduction, recombinant mutant W227A); 0.3 s-1 for 5alpha-dihydroprogesterone (cofactor NADPH, pH 7.0, 25°C, steroid reduction, recombinant wild-type enzyme); 0.37 s-1 for (2Z)-2-(5-hydroxy-4,6-dimethyl-2-oxo-1,2-dihydro-3H-indol-3-ylidene)-N,N-di(prop-2-en-1-yl)hydrazinecarbothioamide (cofactor NADP+, pH 7.0, 25°C, steroid oxidation, recombinant wild-type enzyme); 0.4 s-1 for 5alpha-dihydroprogesterone (cofactor NADPH, pH 7.0, 25°C, steroid reduction, recombinant mutant R276M); 0.43 s-1 for 5alpha-dihydroprogesterone (cofactor NADH, pH 7.0, 25°C, steroid reduction, recombinant wild-type enzyme); 0.8 s-1 for (2Z)-2-(5-hydroxy-4,6-dimethyl-2-oxo-1,2-dihydro-3H-indol-3-ylidene)-N,N-di(prop-2-en-1-yl)hydrazinecarbothioamide (cofactor NADP+, pH 7.0, 25°C, steroid oxidation, recombinant mutant R276M); 0.85 s-1 for (2Z)-2-(5-hydroxy-4,6-dimethyl-2-oxo-1,2-dihydro-3H-indol-3-ylidene)-N,N-di(prop-2-en-1-yl)hydrazinecarbothioamide (cofactor NAD+, pH 7.0, 25°C, steroid oxidation, recombinant wild-type enzyme)
Source tissue: liver (isozyme AKR1C9)
Variants: R276M (site-directed mutagenesis, mutant does no longer form a salt-linkage to the phosphate of 2'-AMP, and does no longer bind tightly to NAD(P)H, the burst phase kinetics for the NADP+-dependent oxidation of 3alpha-diol is eliminated); W227A (site-directed mutagenesis, highly reduced activity compared to the wild-type, very slow chemical transformation)
pH optimum: 7 (assay at)
Temperature optimum: 25 °C (assay at)
Names used: 3alpha-HSD; 3alpha-hydroxysteroid dehydrogenase; AKR1C9; see also EC 1.1.1.50, 3alpha-hydroxysteroid dehydrogenase (B-specific), for enzymes catalyzing the same reaction, but which are B-specific with respect to hydrogen transfer to/from NAD(P)+/NAD(P)H. Enzymes without information of stereospecificity are summarized under EC 1.1.1.50, but may in fact belong to EC 1.1.1.213

Heredia, V.V.; Cooper, W.C.; Kruger, R.G.; Jin, Y.; Penning, T.M. Alanine scanning mutagenesis of the testosterone binding site of rat 3alpha-hydroxysteroid dehydrogenase demonstrates contact residues influence the rate-determining step (2004), Biochemistry, 43, 5832-5841.
Organisms: Rattus norvegicus
Reaction and mechanism: a 3alpha-hydroxysteroid + NAD(P)+ = a 3-oxosteroid + NAD(P)H + H+ (ordered bi bi reaction mechanism)
Substrates and products: 5beta-androstan-3alpha-ol-17-one + NAD(P)+ <=> 5beta-androstane-3,17-dione + NAD(P)H; 5beta-pregnan-3alpha-ol-20-one + NAD(P)+ <=> 5beta-pregnane-3,20-dione + NAD(P)H; androsterone + NAD(P)+ <=> 5alpha-androstane-3,17-dione + NAD(P)H; progesterone + NAD(P)H <=> 3alpha-hydroxy-pregn-4-ene-20-one + NAD(P)+; testosterone + NAD(P)H + H+ <=> 4-androsten-3alpha,17beta-diol + NAD(P)+
Cofactors: NAD(P)+ (A-specific); NAD(P)H (A-specific)
Inhibitors (-): progesterone (competitive to testosterone); testosterone (competitive to progesterone)
kcat: kcat in steady-state, single turnover, burst in multiple turnover, steady-state in multiple turnover; 0.0053 s-1 for androsterone (steady-state, pH 8.0, 25°C, recombinant mutant W227A); 0.0083 s-1 for androsterone (steady-state, pH 8.0, 25°C, recombinant mutant F118A); 0.57 s-1 for androsterone (steady-state, pH 8.0, 25°C, recombinant mutant T226A); 0.83 s-1 for androsterone (steady-state, pH 8.0, 25°C, recombinant wild-type enzyme)
Specific activity: 0.006 µmol/min/mg (purified recombinant mutant W227A, substrate androsterone); 0.01 µmol/min/mg (purified recombinant mutant F118A, substrate androsterone); 0.03 µmol/min/mg (purified recombinant mutant F129A, substrate androsterone); 0.08 µmol/min/mg (purified recombinant mutant L54A, substrate androsterone); 0.09 µmol/min/mg (purified recombinant mutant N306A, substrate androsterone); 0.1 µmol/min/mg (purified recombinant mutant Y310A, substrate androsterone); 0.86 µmol/min/mg (purified recombinant mutant T24A, substrate androsterone); 0.96 µmol/min/mg (purified recombinant mutant T226A, substrate androsterone); 1.6 µmol/min/mg (purified recombinant wild-type enzyme, substrate androsterone)
Variants: F118A (site-directed mutagenesis, highly reduced activity compared to the wild-type enzyme, effects of mutation on binding constants and kinetics, overview); F129A (site-directed mutagenesis, highly reduced activity compared to the wild-type enzyme, effects of mutation on binding constants and kinetics, overview); L54A (site-directed mutagenesis, reduced activity compared to the wild-type enzyme, effects of mutation on binding constants and kinetics, overview); N306A (site-directed mutagenesis, reduced activity compared to the wild-type enzyme, effects of mutation on binding constants and kinetics, overview); T226A (site-directed mutagenesis, reduced activity compared to the wild-type enzyme, effects of mutation on binding constants and kinetics, overview); T24A (site-directed mutagenesis, reduced activity compared to the wild-type enzyme, effects of mutation on binding constants and kinetics, overview); W227A (site-directed mutagenesis, highly reduced activity compared to the wild-type enzyme, 23fold decreased affinity for progesterone, effects of mutation on binding constants and kinetics, overview); Y310A (site-directed mutagenesis, reduced activity compared to the wild-type enzyme, effects of mutation on binding constants and kinetics, overview)
pH optimum: 7 (assay at)
Cloning: overexpression of wild-type and mutant enzymes in Escherichia coli C41(DE3)
Purification: recombinant wild-type and mutant enzymes from Escherichia coli C41(DE3), to homogeneity
Names used: 3alpha-HSD; 3alpha-hydroxysteroid dehydrogenase; AKR1C9; see also EC 1.1.1.50, 3alpha-hydroxysteroid dehydrogenase (B-specific), for enzymes catalyzing the same reaction, but which are B-specific with respect to hydrogen transfer to/from NAD(P)+/NAD(P)H. Enzymes without information of stereospecificity are summarized under EC 1.1.1.50, but may in fact belong to EC 1.1.1.213

Matsunaga, T.; Shintani, S.; Hara, A. Multiplicity of mammalian reductases for xenobiotic carbonyl compounds (2006), Drug Metab. Pharmacokinet., 21, 1-18.
Organisms: Homo sapiens
Protein: AKR1C2 (P52895)
Natural substrates and products: 10-oxonortriptyline + NADPH -> ? (a drug acting as substrate); 3-ketosteroids + NADPH -> 3-hydroxysteroids + NADP+; 5alpha-dihydrotestosterone + NADPH -> 5alpha-androstane-3alpha,17beta-diol + NADP+ (the enzyme is important in inactivation of DHT); acetohexamide + NADPH -> ? (a drug acting as substrate); befunolol + NADPH -> ? (a drug acting as substrate); daunorubicin + NADPH -> ? (a drug acting as substrate); dolasetron + NADPH -> ? (a drug acting as substrate); haloperidol + NADPH -> ? (a drug acting as substrate); ketoprofen + NADPH -> ? (a drug acting as substrate); ketotifen + NADPH -> ? (a drug acting as substrate); loxoprofen + NADPH -> ? (a drug acting as substrate); the enzyme is important in the synthesis of neuroactive 5alpha/beta-pregnan-3alpha-ol-20-ones from their precursors, the enzyme plays a role in development and progression of prostate cancer; Naloxone + NADPH -> ? (a drug acting as substrate); Naltrexone + NADPH -> ? (a drug acting as substrate); oracin + NADPH -> ? (a drug acting as substrate); oxycodone + NADPH -> ? (a drug acting as substrate)
Substrates and products: 10-oxonortriptyline + NADPH -> ?; 5alpha-dihydrotestosterone + NADPH -> 5alpha-androstane-3alpha,17beta-diol + NADP+ (i.e. DHT); acetohexamide + NADPH -> ?; befunolol + NADPH -> ?; daunorubicin + NADPH -> ?; dolasetron + NADPH -> ?; haloperidol + NADPH -> ?; ketoprofen + NADPH -> ?; ketotifen + NADPH -> ?; loxoprofen + NADPH -> ?; Naloxone + NADPH -> ?; Naltrexone + NADPH -> ?; oracin + NADPH -> ?; oxycodone + NADPH -> ?
Cofactors: NADPH
Localisation: cytoplasm
Source tissue: adipose tissue (the enzyme expression is positively correlated to adiposity in woman); astrocyte (high expression and activity in astrocytes of glaucomatous optic nerve head); wide tissue distribution; prostate gland
Cloning: chromosomal localization is 10q15-q14, phylogenetic tree
Names used: 3alpha-HSD type 3; AKR1C2; bile acid-binding protein; DD2; the enzyme is a member of the aldo-keto reductase family; type 3 3-alpha-hydroxysteroid dehydrogenase

Hwang, C.; Chang, Y.; Hsu, C.; Hsu, H.; Li, C.; Pon, H. Mechanistic roles of Ser-114, Tyr-155, and Lys-159 in 3alpha-hydroxysteroid dehydrogenase/carbonyl reductase from Comamonas testosteroni (2005), J. Biol. Chem., 280, 3522-3528.
Organisms: Comamonas testosteroni
Reaction and mechanism: a 3alpha-hydroxysteroid + NAD(P)+ = a 3-oxosteroid + NAD(P)H + H+ (catalytic triad residues Ser114, Tyr155, and Lys159 have mechanistic roles in the catalytic reaction)
Natural substrates and products: androsterone + NAD+ <=> androstanedione + NADH
Substrates and products: androsterone + NAD+ <=> 5alpha-androstane-3,17-dione + NADH; bifunctional enzyme exhibiting 3alpha-hydroxysteroid dehydrogenase activity and carbonyl reductase activity
Cofactors: NAD+; NADH
KM: steady-state kinetics; 0.00044 mM for androsterone (pH 9.0, 25°C, recombinant mutant S114A/Y155F); 0.0055 mM for androsterone (pH 9.0, 25°C, recombinant wild-type enzyme); 0.007 mM for androsterone (pH 9.0, 25°C, recombinant mutant S114A); 0.065 mM for androsterone (pH 9.0, 25°C, recombinant mutant K159A); 0.074 mM for androsterone (pH 9.0, 25°C, recombinant mutant Y155F); 0.1 mM for androsterone (pH 9.0, 25°C, recombinant mutant Y155F/K159A)
kcat: 0.0028 s-1 for androsterone (pH 9.0, 25°C, recombinant mutant S114A/Y155F); 0.003 s-1 for androsterone (pH 9.0, 25°C, recombinant mutant Y155F/K159A); 0.12 s-1 for androsterone (pH 9.0, 25°C, recombinant mutant S114A); 1.5 s-1 for androsterone (pH 9.0, 25°C, recombinant mutant Y155F); 18.9 s-1 for androsterone (pH 9.0, 25°C, recombinant mutant K159A); 318 s-1 for androsterone (pH 9.0, 25°C, recombinant wild-type enzyme)
Variants: K159A (site-directed mutagenesis, altered kinetics in comparison to the wild-type enzyme); S114A (site-directed mutagenesis, altered kinetics in comparison to the wild-type enzyme); S114A/Y155F (site-directed mutagenesis, altered kinetics in comparison to the wild-type enzyme); Y155F (site-directed mutagenesis, altered kinetics in comparison to the wild-type enzyme); Y155F/K159A (site-directed mutagenesis, altered kinetics in comparison to the wild-type enzyme)
Subunits: x * 32000, about, recombinant His-tagged wild-type and mutant enzymes, SDS-PAGE
Molecular weight: 32000 Da (x * 32000, about, recombinant His-tagged wild-type and mutant enzymes, SDS-PAGE)
pH optimum: 9 (assay at)
pH range: 5.5-11 (pH profile)
Temperature optimum: 25 °C (assay at)
Cloning: overexpression of His-tagged wild-type and mutant enzymes in Escherichia coli strain BL21(DE3)
Purification: recombinant His-tagged wild-type and mutant enzymes from Escherichia coli strain Bl21(DE3) by nickel affinity chromatography, to homogeneity
Names used: 3alpha-hydroxysteroid dehydrogenase/carbonyl reductase; alpha-HSD/CR; the enzyme belongs to the short-chain dehydrogenase/reductase family

Jin, Y.; Penning, T.M. Multiple steps determine the overall rate of the reduction of 5alpha-dihydrotestosterone catalyzed by human type 3 3alpha-hydroxysteroid dehydrogenase: implications for the elimination of androgens (2006), Biochemistry, 45, 13054-13063.
Organisms: Homo sapiens
Natural substrates and products: 5alpha-dihydrotestosterone + NADPH + H+ <=> 5alpha-androstan-3alpha,17beta-diol + NADP+ (inactivation of the potent androgen in human prostate)
Substrates and products: 1-acenaphthenol + NADPH -> ?; 5alpha-dihydrotestosterone + NADPH + H+ <=> 5alpha-androstan-3alpha,17beta-diol + NADP+ (i.e. DHT)
Cofactors: NADP+; NADPH (comparison of NADPH with deuterium-substituted NADPD, overview)
KM: transient single and multiple turnover kinetics, stopped flow kinetics, isotope kinetics, ligand binding analysis, kinetics with deuterium-substituted cofactor and binary complex of enzyme and cofactor, overview; 0.0029 mM for 5alpha-dihydrotestosterone (pH 7.0, 25°C, recombinant enzyme); 0.0031 mM for 3alpha-androstanediol (pH 7.0, 25°C, recombinant enzyme)
kcat: 0.008 s-1 for 3alpha-androstanediol (pH 7.0, 25°C, recombinant enzyme); 0.033 s-1 for 5alpha-dihydrotestosterone (pH 7.0, 25°C, recombinant enzyme)
Source tissue: prostate
pH optimum: 7 (assay at)
Temperature optimum: 25 °C (assay at)
Cloning: overexpression in Escherichia coli strain C41(DE3)
Purification: recombinant enzyme from Escherichia coli strain C41(DE3) in a successive chromatographic procedure, to homogeneity
Names used: AKR1C2; type 3 3alpha-hydroxysteroid dehydrogenase

Uwai, K.; Konno, N.; Kitamura, S.; Ohta, S.; Takeshita, M. Purification and characterization of rat liver enzyme catalyzing stereoselective reduction of acetylpyridines (2005), Chirality, 17, 494-500.
Organisms: Rattus norvegicus
Protein: male Wistar rats
Natural substrates and products: 4-acetylpyridine + NADPH + H+ -> (S)-1-(4-pyridyl)ethanol + NADP+; acetophenone + NADPH + H+ -> 1-phenylethanol + NADP+
Substrates and products: 2-acetylpyridine + NADPH -> 1-(2-pyridyl)ethanol + NADP+ (stereoselective catalysis producing mainly the (S)-alcohols); 3-acetylpyridine + NADPH -> 1-(3-pyridyl)ethanol + NADP+ (low activity, stereoselective catalysis producing mainly the (S)-alcohols); 4-acetylpyridine + NADPH + H+ -> 1-(4-pyridyl)ethanol + NADP+ (stereoselective catalysis producing mainly the (S)-alcohols); no activity with acetylpyrroles
Cofactors: NADPH
KM: stereoselectivity, kinetics
Specific activity: 9540 µmol/min/mg (purified enzyme)
Localisation: cytosol
Source tissue: liver
Subunits: monomer (1 * 33500, SDS-PAGE)
Molecular weight: 33500 Da (1 * 33500, SDS-PAGE); 34600 Da (gel filtration)
pH optimum: 7.4 (assay at)
Temperature optimum: 37 °C (assay at)
Purification: native enzyme 73.3fold from liver by ammonium sulfate, anion-exchange chromatography, gel filtration, and affinity chromatography
Names used: 3alpha-HSD

Papari-Zareei, M.; Brandmaier, A.; Auchus, R.J. Arginine 276 controls the directional preference of AKR1C9 (rat liver 3alpha-hydroxysteroid dehydrogenase) in human embryonic kidney 293 cells (2006), Endocrinology, 147, 1591-1597.
Organisms: Rattus norvegicus
Reaction and mechanism: a 3alpha-hydroxysteroid + NAD(P)+ = a 3-oxosteroid + NAD(P)H + H+ (the reduction reaction is slightly preferred by the wild-type enzyme, which is determined by residue Arg276)
Natural substrates and products: 5alpha-dihydrotestosterone + NADPH -> 5alpha-androstane-3alpha,17beta-diol + NADP+
Substrates and products: 5alpha-dihydrotestosterone + NADPH -> 5alpha-androstane-3alpha,17beta-diol + NADP+ (i.e. DHT or 5alpha-androstane-17beta-ol-3-one, the reduction reaction is slightly preferred by the wild-type enzyme, which is determined by residue Arg276; product: i.e. 5alpha-androstane-3alpha,17beta-diol)
Cofactors: NAD(P)H (1000fold lower activity with NADH compared to NADPH)
KM: equilibrium kinetics of wild-type and mutant enzymes
Source tissue: liver
Variants: R276E (site-directed mutagenesis, the mutant shows increased preference for the oxidation reaction compared to the wild-type enzyme); R276G (site-directed mutagenesis, the mutant shows slightly increased preference for the reduction reaction compared to the wild-type enzyme); R276M (site-directed mutagenesis, the mutant shows slightly increased preference for the reduction reaction compared to the wild-type enzyme)
Cloning: stable expression of wild-type and mutant enzymes in HEK-293 cells
Names used: 3alphaHSD; AKR1C9; cf. EC 1.1.1.50

Rani, K.; Garg, P.; Pundir, C.S. Discrete analysis of bile acid in serum and bile with 3alpha-hydroxysteroid dehydrogenase and diaphorase immobilized onto alkylamine glass beads (2006), Indian J. Biochem. Biophys., 43, 98-104.
Organisms: Comamonas testosteroni
Cofactors: NADH
Variants: co-immobilization of the enzyme with diaphorase of Clostridum sp. onto alkylamine glass beads through glutaraldehyde coupling for determination of bile acids, method opimization and evaluation, loss of 30% of activity after 4 months of regular use, overview
pH optimum: 7 (bile acid determination assay at)
Application: diagnostics (co-immobilization of the enzyme with diaphorase of Clostridum sp. onto alkylamine glass beads through glutaraldehyde coupling for determination of bile acids in serum and bile in a cost-effective colorimetric assay)
Names used: 3alpha-hydroxysteroid dehydrogenase

Nakamura, S.; Oda, M.; Kataoka, S.; Ueda, S.; Uchiyama, S.; Yoshida, T.; Kobayashi, Y.; Ohkubo, T. Apo- and holo-structures of 3alpha-hydroxysteroid dehydrogenase from Pseudomonas sp. B-0831. Loop-helix transition induced by coenzyme binding (2006), J. Biol. Chem., 281, 31876-31884.
Organisms: Pseudomonas sp.
Natural substrates and products: 5alpha-dihydrotestosterone + NAD(P)H + H+ -> 5alpha-androstane-3alpha,17beta-diol + NAD(P)+
Cofactors: NAD(P)H (cofactor binding structure, overview)
Subunits: dimer (2 * 26000); comparison of the folding topologies found in the crystal structures of the holo-enzyme and the apo-enzyme, structural changes in solution, overview
Molecular weight: 26000 Da (2 * 26000)
Crystal structure: purified enzyme with NADH, hanging drop vapour diffusion method, 4°C, in presence of 1.4 M ammonium sulfate, 0.14 M NaCl, and 0.1 M Tris, pH 9.0, rod cluster crystals appear within 1 week, X-ray diffraction structure determination and analysis at 1.8 A resolution, modeling
Names used: 3alpha-hydroxysteroid dehydrogenase; 3alphaHSD; cf. EC 1.1.1.50, the enzyme belongs to the AKR1C family

Okochi, M.; Nakagawa, I.; Kobayashi, T.; Hayashi, S.; Furusaki, S.; Honda, H. Enhanced activity of 3alpha-hydroxysteroid dehydrogenase by addition of the co-solvent 1-butyl-3-methylimidazolium (l)-lactate in aqueous phase of biphasic systems for reductive production of steroids (2006), J. Biotechnol., 128, 376-382.
Organisms: Comamonas testosteroni
Natural substrates and products: androsterone + NAD+ <=> 5alpha-androstane-3,17-dione + NADH
Cofactors: NAD+; NADH
Activators (+): 1-butyl-3-methylimidazolium L-lactate (enhanced activity of 3alpha-hydroxysteroid dehydrogenase by addition of the co-solvent to 50 mM Tris-HCl buffer in aqueous phase of biphasic systems for reductive production of steroids. In a coupled-enzyme system comprising HSDH and formate dehydrogenase, a twofold increase in production rate of androsterone is obtained when utilizing 1-butyl-3-methylimidazolium L-lactate with NADH regeneration, overview); 1-ethyl-3-methylimidazolium trifluoromethanesulfonate (addition of the co-solvent leads to slightly enhanced enzyme activity n an aqueous-organic solvent system with Tris-HCl buffer, overview); poor activation by 1-butyl-3-methylimidazolium trifluoromethanesulfonate and 1-butyl-3-methylimidazolium tetrafluoroborate
KM: kinetics in absence and presence of co-solvents, overview
Source tissue: commercial preparation
Temperature optimum: 25 °C (assay at)
Application: synthesis (the enzyme is useful in reductive production of steroids. In a coupled-enzyme system comprising HSDH and formate dehydrogenase, a twofold increase in production rate of androsterone is obtained when utilizing 1-butyl-3-methylimidazolium L-lactate with NADH regeneration)
Names used: HSDH; cf. EC 1.1.1.50

Steckelbroeck, S.; Oyesanmi, B.; Jin, Y.; Lee, S.H.; Kloosterboer, H.J.; Penning, T.M. Tibolone metabolism in human liver is catalyzed by 3alpha/3beta-hydroxysteroid dehydrogenase activities of the four isoforms of the aldo-keto reductase (AKR)1C subfamily (2006), J. Pharmacol. Exp. Ther., 316, 1300-1309.
Organisms: Homo sapiens
Natural substrates and products: tibolone + NADPH + H+ -> 3-hydroxytibolone + NADP+ (tibolone is used to treat climacteric symptoms and prevent osteoporosis, it exerts tissue-selective effects via site-specific metabolism into 3alpha- and 3beta-hydroxymetabolites and a DELTA4-isomer)
Substrates and products: tibolone + NADPH + H+ -> 3-hydroxytibolone + NADP+ (i.e. [7alpha,17alpha]-17-hydroxy-7-methyl-19-norpregn-5(10)-en-20-yn-3-one, stereoselctive reaction to the 3alpha-hydroxytibolone product)
Cofactors: NADPH
Inhibitors (-): Flufenamic acid (a nonsteroidalanti-inflammatory drug, IC50: 1.084 mM); no inhibition by the bile acid 5beta-cholanic acid-3alpha,7alpha-diol; Phenolphthalein (AKR1C4-selective inhibitor, in vitro and in vivo inhibition, IC50: 0.0004 mM)
IC50: 0.0004 mM for Phenolphthalein (AKR1C4-selective inhibitor, in vitro and in vivo inhibition, IC50: 0.0004 mM); 1.084 mM for Flufenamic acid (a nonsteroidalanti-inflammatory drug, IC50: 1.084 mM)
Localisation: cytosol; subcellular localization study, overview
Source tissue: hepatocyte (primary, high expression and activity in healthy hepatocytes); liver (high expression and activity in female and male liver); no activity in the hepatoma cell line Hep-G2
pH optimum: 7 (assay at)
Temperature optimum: 25 °C (assay at)
Names used: AKR1C4; cf. EC 1.1.1.50, the enzyme belongs to the aldo-keto reductase subfamily AKR1C

Wiebe, J.P.; Souter, L.; Zhang, G. Dutasteride affects progesterone metabolizing enzyme activity/expression in human breast cell lines resulting in suppression of cell proliferation and detachment (2006), J. Steroid Biochem. Mol. Biol., 100, 129-140.
Organisms: Homo sapiens
Inhibitors (-): dutasteride alters the expression level of the enzyme in breast cancer cells, the inhibitor affects the 5alpha-progesterone reductase and the progesterone metabolism, overview
Source tissue: breast cancer cell
Names used: 3-alpha hydroxysteroid oxidoreductase; 3-alpha-HSO

Bellemare, V.; Labrie, F.; Luu-The, V. Isolation and characterization of a cDNA encoding mouse 3alpha-hydroxysteroid dehydrogenase: an androgen-inactivating enzyme selectively expressed in female tissues (2006), J. Steroid Biochem. Mol. Biol., 98, 18-24.
Organisms: Mus musculus
Natural substrates and products: an androgen-inactivating enzyme, important in androgen and progesterone metabolism
Substrates and products: 5alpha-androstanedione + NADPH + H+ -> 5alpha-androstan-3alpha-ol-17-one + NADP+ (product: i.e. allopregnanolone); 5alpha-dihydrotestosterone + NADPH -> 5alpha-androstane-3alpha,17beta-diol + NADP+ (i.e. DHT); dihydroprogesterone + NADPH -> androsterone + NADP+; the enzyme might play an important role in female physiology, substrate specificity, overview
Source tissue: liver (same expression level in female and male livers); the androgen-inactivating enzyme is selectively expressed in female tissue, while it is mostly absent in male tissue, tissue distribution, overview; pituitary gland (6fold higher expression level in female than in male pituitary)
Cloning: DNA and amino acid sequence analysis and comparison
Names used: 3alpha-hydroxysteroid dehydrogenase

Bauman, D.R.; Steckelbroeck, S.; Williams, M.V.; Peehl, D.M.; Penning, T.M. Identification of the major oxidative 3alpha-hydroxysteroid dehydrogenase in human prostate that converts 5alpha-androstane-3alpha,17beta-diol to 5alpha-dihydrotestosterone: a potential therapeutic target for androgen-dependent disease (2006), Mol. Endocrinol., 20, 444-458.
Organisms: Homo sapiens
Protein: AKR1C2 (P52895) (gene AKR1C2 or DDH2)
Natural substrates and products: 5alpha-dihydrotestosterone + NADPH <=> 5alpha-androstane-3alpha,17beta-diol + NADP+ (androgen-inactivating enzyme); the RODH like 3alpha/17beta-HSD, EC 1.1.1.239, regulates the transactivation of AKR1C2, overview
Substrates and products: 5alpha-dihydrotestosterone + NADPH <=> 5alpha-androstane-3alpha,17beta-diol + NADP+ (i.e. DHT, the enzyme prefers the reductive reaction)
Cofactors: NADP+; NADPH
Localisation: microsome
Source tissue: prostate gland (in primary prostate stromal cells, co-localization with RODH like 3alpha/17beta-HSD, EC 1.1.1.239)
Cloning: transient functional expression in PC3 and COS-1 cells, trans-activation of the enzyme using a CAT reporter gene assay, overview
Names used: 3alpha-HSD; 3alpha-hydroxysteroid dehydrogenase; AKR1C2; type 3 3alpha-HSD

Yee, D.J.; Balsanek, V.; Bauman, D.R.; Penning, T.M.; Sames, D. Fluorogenic metabolic probes for direct activity readout of redox enzymes: Selective measurement of human AKR1C2 in living cells (2006), Proc. Natl. Acad. Sci. USA, 103, 13304-13309.
Organisms: Homo sapiens
Natural substrates and products: 5alpha-dihydrotestosterone + NADPH + H+ -> 5alpha-androstan-3alpha,17beta-diol + NADP+ (inactivation of the potent androgen in human prostate, fluorometric activity measurement in intact cells, overview); 9-(phenylcarbonyl)-2,3,6,7-tetrahydro-1H,5H,11H-pyrano[2,3-f]pyrido[3,2,1-ij]quinolin-11-one + NADPH -> 9-[hydroxy(phenyl)methyl]-2,3,6,7-tetrahydro-1H,5H,11H-pyrano[2,3-f]pyrido[3,2,1-ij]quinolin-11-one + NADP+ (competitive substrate, fluorometric activity measurement in intact cells, overview)
Substrates and products: 5alpha-dihydrotestosterone + NADPH + H+ -> 5alpha-androstan-3alpha,17beta-diol + NADP+ (i.e. DHT); 9-(phenylcarbonyl)-2,3,6,7-tetrahydro-1H,5H,11H-pyrano[2,3-f]pyrido[3,2,1-ij]quinolin-11-one + NADPH -> 9-[hydroxy(phenyl)methyl]-2,3,6,7-tetrahydro-1H,5H,11H-pyrano[2,3-f]pyrido[3,2,1-ij]quinolin-11-one + NADP+ (competitive substrate)
Cofactors: NADPH
Inhibitors (-): 9-(phenylcarbonyl)-2,3,6,7-tetrahydro-1H,5H,11H-pyrano[2,3-f]pyrido[3,2,1-ij]quinolin-11-one (competitive); celecoxib (synthetic, nonsteroidal anti-inflammatory inhibitor, in vivo IC50: 0.050 mM in fluorometric assay, in vitro IC50: 0.050 mM in fluorometric assay); Flufenamic acid (synthetic, nonsteroidal anti-inflammatory inhibitor, in vivo IC50: 0.0040 mM in fluorometric assay, in vitro IC50: 0.00031 mM in fluorometric assay); Ibuprofen (synthetic, nonsteroidal anti-inflammatory inhibitor, in vivo IC50: 0.017 mM in fluorometric assay, in vitro IC50: 0.009 mM in fluorometric assay); naproxen (synthetic, nonsteroidal anti-inflammatory inhibitor, in vivo IC50: 0.0094 mM in fluorometric assay, 0.016 mM in radiometric assay, in vitro IC50: 0.0027 mM in fluorometric assay); ursodeoxycholate (natural inhibitor, in vivo IC50: 0.00024 mM in fluorometric assay, 0.00014 mM in radiometric assay, in vitro IC50: 0.000049 mM in fluorometric assay)
IC50: 0.000049 mM for ursodeoxycholate (natural inhibitor, in vivo IC50: 0.00024 mM in fluorometric assay, 0.00014 mM in radiometric assay, in vitro IC50: 0.000049 mM in fluorometric assay); 0.00031 mM for Flufenamic acid (synthetic, nonsteroidal anti-inflammatory inhibitor, in vivo IC50: 0.0040 mM in fluorometric assay, in vitro IC50: 0.00031 mM in fluorometric assay); 0.0027 mM for naproxen (synthetic, nonsteroidal anti-inflammatory inhibitor, in vivo IC50: 0.0094 mM in fluorometric assay, 0.016 mM in radiometric assay, in vitro IC50: 0.0027 mM in fluorometric assay); 0.009 mM for Ibuprofen (synthetic, nonsteroidal anti-inflammatory inhibitor, in vivo IC50: 0.017 mM in fluorometric assay, in vitro IC50: 0.009 mM in fluorometric assay); 0.05 mM for celecoxib (synthetic, nonsteroidal anti-inflammatory inhibitor, in vivo IC50: 0.050 mM in fluorometric assay, in vitro IC50: 0.050 mM in fluorometric assay)
KM: 0.0013 mM for 5alpha-dihydrotestosterone (recombinant enzyme in intact COS-1 cells); 0.003 mM for 9-(phenylcarbonyl)-2,3,6,7-tetrahydro-1H,5H,11H-pyrano[2,3-f]pyrido[3,2,1-ij]quinolin-11-one (recombinant enzyme in intact COS-1 cells)
Source tissue: prostate gland
Cloning: expression in Cos-1 cells
Names used: AKR1C2; cf. EC 1.1.1.50, the enzyme belongs to the aldo-keto reductase, AKR, superfamily